A logical model (Vertebrata)


Species
- TBET: levels 0-1
- IFNG: levels 0-1
- GATA3: levels 0-1
- IL2: levels 0-1
- IL4: levels 0-1
- RORGT: levels 0-1
- IL21: levels 0-1
- FOXP3: levels 0-1
- TGFB: levels 0-1
- IL10: levels 0-1
- BCL6: levels 0-1
- IL9: levels 0-1
- IFNGe: levels 0-1
- IL2e: levels 0-1
- IL4e: levels 0-1
- IL21e: levels 0-1
- TGFBe: levels 0-1
- IL10e: levels 0-1

Logical rules
- TBET: level 1 if (IFNG = 1 or TBET = 1) and not (IL4 = 1 or GATA3 = 1 or IL21 = 1 or BCL6 = 1); otherwise 0
   inputs: TBET (regulates), IFNG (regulates), GATA3 (regulates), IL4 (regulates), IL21 (regulates), BCL6 (regulates)
- IFNG: level 1 if (IFNGe = 1 or (IFNG = 1 or TBET = 1) and not (GATA3 = 1 or TGFB = 1 or BCL6 = 1)) and not (IL21 = 1 or IL4 = 1 or IL10 = 1 or IL9 = 1); otherwise 0
   inputs: TBET (regulates), IFNG (regulates), GATA3 (regulates), IL4 (regulates), IL21 (regulates), TGFB (regulates), IL10 (regulates), BCL6 (regulates), IL9 (regulates), IFNGe (regulates)
- GATA3: level 1 if (IL2 = 1 and IL4 = 1 or GATA3 = 1) and not (TBET = 1 or TGFB = 1 or IL21 = 1 or BCL6 = 1); otherwise 0
   inputs: TBET (regulates), GATA3 (regulates), IL2 (regulates), IL4 (regulates), IL21 (regulates), TGFB (regulates), BCL6 (regulates)
- IL2: level 1 if (IL2e = 1 or IL2 = 1 and FOXP3 = 0) and not (IFNG = 1 or IL21 = 1 or IL10 = 1); otherwise 0
   inputs: IFNG (regulates), IL2 (regulates), IL21 (regulates), FOXP3 (regulates), IL10 (regulates), IL2e (regulates)
- IL4: level 1 if (IL4e = 1 or GATA3 = 1 and (IL2 = 1 or IL4 = 1) and TBET = 0) and not (IFNG = 1 or IL21 = 1); otherwise 0
   inputs: TBET (regulates), IFNG (regulates), GATA3 (regulates), IL2 (regulates), IL4 (regulates), IL21 (regulates), IL4e (regulates)
- RORGT: level 1 if IL21 = 1 and TGFB = 1 and not (TBET = 1 or FOXP3 = 1 or GATA3 = 1 or BCL6 = 1); otherwise 0
   inputs: TBET (regulates), GATA3 (regulates), IL21 (regulates), FOXP3 (regulates), TGFB (regulates), BCL6 (regulates)
- IL21: level 1 if (IL21e = 1 or IL21 = 1 or RORGT = 1 or BCL6 = 1) and not (IFNG = 1 or IL4 = 1 or IL10 = 1 or IL2 = 1 or IL9 = 1); otherwise 0
   inputs: IFNG (regulates), IL2 (regulates), IL4 (regulates), RORGT (regulates), IL21 (regulates), IL10 (regulates), BCL6 (regulates), IL9 (regulates), IL21e (regulates)
- FOXP3: level 1 if IL2 = 1 and (TGFB = 1 or FOXP3 = 1) and not (IL21 = 1 or RORGT = 1); otherwise 0
   inputs: IL2 (regulates), RORGT (regulates), IL21 (regulates), FOXP3 (regulates), TGFB (regulates)
- TGFB: level 1 if TGFBe = 1 or (TGFB = 1 or FOXP3 = 1) and IL21 = 0; otherwise 0
   inputs: IL21 (regulates), FOXP3 (regulates), TGFB (regulates), TGFBe (regulates)
- IL10: level 1 if IL10e = 1 or IL10 = 1 and (IFNG = 1 or IL21 = 1 or TGFB = 1 or GATA3 = 1); otherwise 0
   inputs: IFNG (regulates), GATA3 (regulates), IL21 (regulates), TGFB (regulates), IL10 (regulates), IL10e (regulates)
- BCL6: level 1 if (IL21 = 1 or IFNG = 1) and not (TBET = 1 or IL2 = 1 or TGFB = 1); otherwise 0
   inputs: TBET (regulates), IFNG (regulates), IL2 (regulates), IL21 (regulates), TGFB (regulates)
- IL9: level 1 if IL4 = 1 and (IL10 = 1 and IL2 = 1 or TGFB = 1) and not (IFNG = 1 or IL21 = 1); otherwise 0
   inputs: IFNG (regulates), IL2 (regulates), IL4 (regulates), IL21 (regulates), TGFB (regulates), IL10 (regulates)
- IFNGe: level 1 if IFNGe = 1; otherwise 0
   inputs: IFNGe (regulates)
- IL2e: level 1 if IL2e = 1; otherwise 0
   inputs: IL2e (regulates)
- IL4e: level 1 if IL4e = 1; otherwise 0
   inputs: IL4e (regulates)
- IL21e: level 1 if IL21e = 1; otherwise 0
   inputs: IL21e (regulates)
- TGFBe: level 1 if TGFBe = 1; otherwise 0
   inputs: TGFBe (regulates)
- IL10e: level 1 if IL10e = 1; otherwise 0
   inputs: IL10e (regulates)

This is Martinez-Sanchez2015 - T CD4+ lymphocyte transcriptional-signaling regulatory network (BioModels BIOMD0000000593).

Organism: Vertebrata
Publication: PMID 26090929
Annotated as: GO:0030154